Pathway: 2-deoxy-D-ribose 1-phosphate degradation
Organism: Escherichia coli O45:K1 (strain S88 / ExPEC)

Class: Carbohydrate degradation

Sub-pathway: D-glyceraldehyde 3-phosphate and acetaldehyde from 2-deoxy-alpha-D-ribose 1-phosphate
Step 1 of 2: Phosphopentomutase, gene deoB (ECS88_5064), UniProt B7MNJ0, EC 5.4.2.7
  2-deoxy-alpha-D-ribose 1-phosphate = 2-deoxy-D-ribose 5-phosphate [RHEA:27658]
  alpha-D-ribose 1-phosphate = D-ribose 5-phosphate [RHEA:18793]
  Cofactors: Mn(2+)
  Location: Cytoplasm
  Function: Isomerase that catalyzes the conversion of deoxy-ribose 1-phosphate (dRib-1-P) and ribose 1-phosphate (Rib-1-P) to deoxy-ribose 5-phosphate (dRib-5-P) and ribose 5-phosphate (Rib-5-P), respectively.
  Evidence for the pathway: by sequence model
Step 2 of 2: Deoxyribose-phosphate aldolase, gene deoC (ECS88_5062), UniProt B7MNI8, EC 4.1.2.4
  2-deoxy-D-ribose 5-phosphate = D-glyceraldehyde 3-phosphate + acetaldehyde [RHEA:12821]
  Location: Cytoplasm
  Evidence for the pathway: by sequence model
